Tmem2: innate immunity interactions
Curated in InnateDB. Organism: Mus musculus.

- Rela interacts with Tmem2 (physical association; Tmem2 dna). chromatin immunoprecipitation assay, macrophage, bone marrow, PMID 23932714